# ABHD2 (Monoacylglycerol lipase ABHD2, P08910), Homo sapiens

Lipid metabolism enzyme curated in SwissLipids (SLP:000001546). Curated reactions: 5.

- H2O + 2-(5Z,8Z,11Z,14Z)-eicosatetraenoylglycerol => (5Z,8Z,11Z,14Z)-eicosatetraenoate + glycerol + H+ [RHEA:26133]
- acetyl ester + H2O => aliphatic alcohol + H+ + acetate [RHEA:12958]
- H2O + butanoate ester => aliphatic alcohol + H+ + butyrate [RHEA:47349]
- hexadecanoate ester + H2O => hexadecanoate + H+ + aliphatic alcohol [RHEA:47393]
- H2O + Triacylglycerol => H+ + Diacylglycerol + Fatty acids [RHEA:12045]